FCGR2B (Fc fragment of IgG, low affinity IIb, receptor (CD32))
Signalling relations curated in SPIKE. Organism: Homo sapiens.

Interacts with: FYN [PMID 17474147]; ERG28 (IP) [PMID 16169070]; APCS (IP) [PMID 16189514]; GRB2 [PMID 15456754]; MAPK3 [PMID 15081531]; MAPK1 [PMID 15081531]; PTPN6 (IP) [PMID 9148918, 16189514]; PLCG1 [PMID 17474147]; IGHG1 (Y2H) [PMID 17145710]; INPP5D [PMID 9148918, 15456754]; CRK [PMID 17474147]; SRC [PMID 17474147]; NCK1 [PMID 17474147]